Pyruvate metabolism in Nitrosomonas europaea
Subsystem of Canto-Encalada2022-FBA of simultaneous degradation of ammonia and pollutants (BioModels BIOMD0000001061), a genome-scale metabolic model of Nitrosomonas europaea. It holds 16 reactions and 20 genes.
The model assigns no subsystems; reactions are grouped by the KEGG pathway of their KEGG reaction, so a group may be only a fragment of its pathway.

1. Acetyl-CoA carboxylase (ACCOAC), EC 6.4.1.2
   Bicarbonate + Acetyl-CoA + ATP => ADP + H+ + Malonyl CoA + Phosphate  (cytosol)
   Genes: ALW85_RS03420 and ALW85_RS03415 and ALW85_RS05325 and ALW85_RS03630
   Rhea 11308, 11309; KEGG R00742; MetaNetX MNXR95219

2. Fumarase (FUM), EC 4.2.1.2
   Fumarate + H2O <=> L-Malate  (cytosol)
   Genes: ALW85_RS11935
   Rhea 12460, 12461; KEGG R01082; MetaNetX MNXR99705

3. Malate dehydrogenase (MDH), EC 1.1.1.299, 1.1.1.37
   L-Malate + NAD+ <=> H+ + NADH + Oxaloacetate  (cytosol)
   Genes: ALW85_RS04035
   Rhea 21432, 21433; KEGG R00342; MetaNetX MNXR101439

4. Malic enzyme (NAD) (ME1), EC 1.1.1.38, 1.1.1.39
   L-Malate + NAD+ => CO2 + NADH + Pyruvate  (cytosol)
   Genes: ALW85_RS02315
   Rhea 12653, 12654; KEGG R00214; MetaNetX MNXR101446

5. D-lactate dehydrogenase (LDH_D), EC 1.1.1.28
   D-Lactate + NAD+ <=> H+ + NADH + Pyruvate  (cytosol)
   Genes: ALW85_RS04705 or ALW85_RS05260
   Rhea 16369, 16370; KEGG R00704; MetaNetX MNXR101037

6. Pyruvate,phosphate dikinase. (PPDK), EC 2.7.9.1
   ATP + Phosphate + Pyruvate => AMP + H+ + Phosphoenolpyruvate + Diphosphate  (cytosol)
   Genes: ALW85_RS12335
   Rhea 10756, 10757; KEGG R00206; MetaNetX MNXR103107

7. Pyruvate kinase (PYK), EC 2.7.1.40
   ADP + H+ + Phosphoenolpyruvate => ATP + Pyruvate  (cytosol)
   Genes: ALW85_RS01715
   Rhea 18157, 18158; KEGG R00200; MetaNetX MNXR103371

8. Phosphoenolpyruvate synthase (PPS), EC 2.7.9.2
   ATP + H2O + Pyruvate => AMP + 2 H+ + Phosphoenolpyruvate + Phosphate  (cytosol)
   Genes: ALW85_RS12335
   Rhea 11364, 11365; KEGG R00199; MetaNetX MNXR103140

9. Phosphoenolpyruvate carboxylase (PPC), EC 4.1.1.31
   CO2 + H2O + Phosphoenolpyruvate => H+ + Oxaloacetate + Phosphate  (cytosol)
   Genes: ALW85_RS03100
   Rhea 23072, 23073; KEGG R00345; MetaNetX MNXR103096

10. 2-isopropylmalate synthase (IPPS), EC 2.3.3.13
   3-Methyl-2-oxobutanoate + Acetyl-CoA + H2O => 3-Carboxy-3-hydroxy-4-methylpentanoate + CoA + H+  (cytosol)
   Genes: ALW85_RS06875
   Rhea 21524, 21525; KEGG R01213; MetaNetX MNXR100879

11. Phosphotransacetylase (PTAr), EC 2.3.1.8
   Acetyl-CoA + Phosphate <=> Acetyl phosphate + CoA  (cytosol)
   Genes: ALW85_RS01575
   Rhea 19521, 19522; KEGG R00230; MetaNetX MNXR103319

12. Acetate kinase (ACKr), EC 2.7.2.1, 2.7.2.15
   Acetate + ATP <=> Acetyl phosphate + ADP  (cytosol)
   Genes: ALW85_RS11140
   Rhea 11352, 11353; KEGG R00315; MetaNetX MNXR95269

13. Acetyl-CoA C-acetyltransferase (ACACT1r), EC 2.3.1.9
   2 Acetyl-CoA <=> CoA + Acetoacetyl-CoA  (cytosol)
   Genes: ALW85_RS11820 or ALW85_RS07980
   Rhea 21036, 21037; KEGG R00238; MetaNetX MNXR95194

14. Aldehyde dehydrogenase (acetaldehyde, NADP) (ALDD2y), EC 1.2.1.-, 1.2.1.4, 1.2.1.5
   Acetaldehyde + H2O + NADP+ => Acetate + 2 H+ + NADPH  (cytosol)
   Genes: ALW85_RS10410
   Rhea 25298, 25299; KEGG R00711; MetaNetX MNXR95750

15. Hydroxyacylglutathione hydrolase (GLYOX), EC 3.1.2.6
   H2O + (R)-S-Lactoylglutathione => H+ + D-Lactate + Reduced glutathione  (cytosol)
   Genes: ALW85_RS00730
   Rhea 25245, 25246; KEGG R01736; MetaNetX MNXR100353

16. Glyoxalase I; Ni-dependent (GLYOX_1), EC 4.4.1.5
   (R)-S-Lactoylglutathione <=> Reduced glutathione + Methylglyoxal  (cytosol)
   Genes: ALW85_RS07470
   Rhea 19069, 19070; KEGG R02530; MetaNetX MNXR100355